Reactions with no subsystem in Corynebacterium striatum (part 5 of 6)
Subsystem of iCstrKCNa01FB23 (BioModels MODEL2304270005), a genome-scale metabolic model of Corynebacterium striatum. It holds 890 reactions and 406 genes.

- L-Glutamate [periplasm] + Sodium [periplasm] -> L-Glutamate [cytosol] + Sodium [cytosol]. Na+/glutamate symport (periplasm), encoded by WP_086892335.
- Glyoxylate + H2O + NAD+ -> 2 H+ + NADH + Oxalate in the cytosol. Glyoxylate oxidase, encoded by WP_005529733.
- D-Glyceraldehyde [extracellular space] <-> D-Glyceraldehyde [cytosol]. Glyceraldehyde facilitated diffusion, encoded by WP_086890590.
- ATP [cytosol] + H2O [cytosol] + Glycine betaine [extracellular space] -> ADP [cytosol] + Glycine betaine [cytosol] + H+ [cytosol] + Phosphate [cytosol]. Glycine betaine transport via ABC system, encoded by WP_086890644 or WP_086891420 or WP_086891433 or (WP_086890644 and WP_086890645 and WP_086890646 and WP_086890647).
- Glycine betaine [extracellular space] + H+ [extracellular space] <-> Glycine betaine [cytosol] + H+ [cytosol]. Glycine betaine transport via proton symport, reversible, encoded by WP_086892365 or WP_157420787.
- ATP [cytosol] + H2O [cytosol] + Glycerol 3-phosphate [extracellular space] -> ADP [cytosol] + Glycerol 3-phosphate [cytosol] + H+ [cytosol] + Phosphate [cytosol]. Sn-Glycerol 3-phosphate transport via ABC system (EC 3.6.3.20), encoded by WP_086891935 or (WP_086891878 and WP_086891879 and WP_086891880 and WP_086891881).
- Glycolate [extracellular space] + H+ [extracellular space] <-> Glycolate [cytosol] + H+ [cytosol]. Glycolate transport via proton symport, reversible, encoded by WP_086891586.
- Glycolate [periplasm] + H+ [periplasm] <-> Glycolate [cytosol] + H+ [cytosol]. Glycolate transport via proton symport, reversible (periplasm), encoded by WP_086891586.
- Glycolate [periplasm] + Sodium [periplasm] -> Glycolate [cytosol] + Sodium [cytosol]. Glycolate transport via sodium symport (periplasm), encoded by WP_086891780.
- Glycerol [cytosol] <-> Glycerol [extracellular space]. Glycerol transport via channel, encoded by WP_086890590.
- H2O + (R)-S-Lactoylglutathione -> Reduced glutathione + H+ + D-Lactate in the cytosol. Hydroxyacylglutathione hydrolase (EC 3.1.2.6), encoded by WP_086891292 or WP_086891327.
- Glycine [extracellular space] + H+ [extracellular space] <-> Glycine [cytosol] + H+ [cytosol]. Glycine reversible transport via proton symport, encoded by WP_086890785.
- Glycine + NAD+ + 5,6,7,8-Tetrahydrofolate -> CO2 + 5,10-Methylenetetrahydrofolate + NADH + Ammonium in the cytosol. Glycine Cleavage System (EC 2.1.2.10), encoded by WP_049064020 or WP_086891028 or WP_086892371 or (WP_049064020 and WP_086892371).
- CO2 + 5,10-Methylenetetrahydrofolate + NADH + Ammonium -> Glycine + NAD+ + 5,6,7,8-Tetrahydrofolate in the cytosol. GLYCL 2 (EC 2.1.2.10), encoded by WP_086891028.
- 5,6,7,8-Tetrahydrofolate + S Aminomethyldihydrolipoylprotein CH6NS2X -> 5,10-Methylenetetrahydrofolate + Ammonium + Dihydrolipolprotein H2S2X in the cytosol. Glycine cleavage complex (EC 2.1.2.10), encoded by WP_086891028.
- DUMP + Reduced FMN + 5,10-Methylenetetrahydrofolate -> DTMP + FMN + 5,6,7,8-Tetrahydrofolate in the cytosol. TMDSf (EC 2.1.1.45), no gene assigned.
- GTP + 3 H2O -> Formate + 2 H+ + Diphosphate + 2 5 Diamino 6 hydroxy 4 5 phosphoribosylamino pyrimidine in the cytosol. GTP cyclohydrolase II, encoded by WP_086891450.
- H+ + H2O + 2 5 Diamino 6 hydroxy 4 5 phosphoribosylamino pyrimidine -> 5-Amino-6-(5'-phosphoribosylamino)uracil + Ammonium in the cytosol. Diaminohydroxyphosphoribosylaminopyrimidine deaminase, encoded by WP_086891452.
- GTP + 2 H2O -> GMP + 2 H+ + 2 Phosphate in the cytosol. GTP diphosphohydrolase (EC 3.6.1.5), encoded by WP_086891287.
- GTP + H+ + H2O -> Ammonium + XTP in the cytosol. GTP amine hydrolysis (spontaneous), spontaneous (no gene).
- Guanine [extracellular space] + H+ [extracellular space] -> Guanine [cytosol] + H+ [cytosol]. Guanine reversible transport via proton symport, encoded by WP_086891787.
- CO2 + H2O <-> Carbonic acid in the cytosol. Carboxylic acid dissociation, encoded by WP_086890715.
- Carbonic acid [extracellular space] <-> Carbonic acid [cytosol]. H2CO3TP, no gene assigned.
- H2O [extracellular space] <-> H2O [cytosol]. H2O transport via diffusion, spontaneous (no gene).
- H2O [extracellular space] <-> H2O [periplasm]. H2O transport via diffusion (extracellular to periplasm), spontaneous (no gene).
- H2O [periplasm] <-> H2O [cytosol]. H2O transport via diffusion (periplasm), spontaneous (no gene).
- 3-Oxooctadecanoyl-CoA + H+ + NADH <-> (S)-3-Hydroxyoctadecanoyl-CoA + NAD+ in the cytosol. 3-hydroxyacyl-CoA dehydrogenase (3-oxooctadecanoyl-CoA), peroxisomal (EC 1.1.1.35), encoded by WP_049146698.
- 3-hydroxycinnamic acid [extracellular space] + H+ [extracellular space] <-> 3-hydroxycinnamic acid [cytosol] + H+ [cytosol]. 3-hydroxycinnamic acid transport via proton symport, reversible, encoded by WP_086890745.
- 3-hydroxycinnamic acid [periplasm] + H+ [periplasm] <-> 3-hydroxycinnamic acid [cytosol] + H+ [cytosol]. 3-hydroxycinnamic acid transport via proton symport, reversible (periplasm), encoded by WP_086890745.
- 3-hydroxycinnamic acid [extracellular space] <-> 3-hydroxycinnamic acid [periplasm]. 3-hydroxycinnamic acid transport via diffusion (extracellular to periplasm), no gene assigned.
- CO2 + H2O <-> H+ + Bicarbonate in the cytosol. HCO3 equilibration reaction (EC 4.2.1.1), encoded by WP_086890715 (can also be spontaneous).
- Hexadecenoate (n-C16:1) [extracellular space] -> Hexadecenoate (n-C16:1) [periplasm]. Hexadecenoate transport via facilitated irreversible diffusion (extracellular to periplasm), no gene assigned.
- Hg2+ [extracellular space] <-> Hg2+ [periplasm]. Mercury (Hg+2) transport via diffusion (extracellular to periplasm), no gene assigned.
- Hg2+ [extracellular space] <-> Hg2+ [cytosol]. Mercury transport, no gene assigned.
- ATP [cytosol] + H2O [cytosol] + Hg2+ [cytosol] -> ADP [cytosol] + H+ [cytosol] + Phosphate [cytosol] + Hg2+ [periplasm]. Mercury (Hg+2) ABC transporter (periplasm), encoded by WP_086890510.
- Hg2+ [cytosol] + H+ [periplasm] -> H+ [cytosol] + Hg2+ [periplasm]. Mercury (Hg+2) transport out via proton antiport (periplasm), encoded by WP_086891669.
- ATP [cytosol] + H2O [cytosol] + L-Histidine [extracellular space] -> ADP [cytosol] + H+ [cytosol] + L-Histidine [cytosol] + Phosphate [cytosol]. L-histidine transport via ABC system (EC 3.6.3.21), encoded by WP_086891316.
- L-Histidine -> Ammonium + Urocanate in the cytosol. Histidase r (EC 4.3.1.3), encoded by WP_086891604.
- H+ [extracellular space] + L-Histidine [extracellular space] <-> H+ [cytosol] + L-Histidine [cytosol]. L histidine reversible transport via proton symport, encoded by WP_086890506.
- H+ [periplasm] + L-Histidine [periplasm] <-> H+ [cytosol] + L-Histidine [cytosol]. L-histidine reversible transport via proton symport (periplasm), encoded by WP_086890506.
- ATP [cytosol] + H2O [cytosol] + L-Histidine [periplasm] -> ADP [cytosol] + H+ [cytosol] + L-Histidine [cytosol] + Phosphate [cytosol]. L-histidine transport via ABC system (periplasm) (EC 3.6.3.21), encoded by WP_049145056 or WP_086891316 or WP_086892037 or (WP_086891316 and WP_086891317).
- H2O + 4 Porphobilinogen -> Hydroxymethylbilane + 4 Ammonium in the cytosol. Hydroxymethylbilane synthase (EC 4.3.1.8), encoded by WP_086892138.
- 4-Hydroxyphenylacetate [extracellular space] <-> 4-Hydroxyphenylacetate [periplasm]. 4-hydroxyphenylacetate transport via diffusion (extracellular to periplasm), no gene assigned.
- H+ [periplasm] + 4-Hydroxyphenylacetate [periplasm] -> H+ [cytosol] + 4-Hydroxyphenylacetate [cytosol]. 4 hydroxyphenylacetate transport in via proton symport periplasm, encoded by WP_086890853.
- FADH2 + O2 + 4-Hydroxyphenylacetate -> FAD + H2O + 3-4-Dihydroxyphenylacetate in the cytosol. 4 hydroxyphenylacetate 3 monooxygenase FADH2 (EC 1.14.14.9), encoded by WP_086891376.
- 3-(3-hydroxy-phenyl)propionate [extracellular space] + H+ [extracellular space] <-> 3-(3-hydroxy-phenyl)propionate [cytosol] + H+ [cytosol]. 3-(3-hydroxyphenyl)propionate transport via proton symport, reversible, encoded by WP_086890745.
- H+ [extracellular space] + Hypoxanthine [extracellular space] -> H+ [cytosol] + Hypoxanthine [cytosol]. Hypoxanthine reversible transport via proton symport, encoded by WP_086891787.
- Indole 3 acetaldehyde [cytosol] <-> Indole 3 acetaldehyde [extracellular space]. Indoleacetaldehyde transport  extracellular, no gene assigned.
- L-Idonate [extracellular space] <-> L-Idonate [periplasm]. L-idonate transport via diffusion (extracellular to periplasm), no gene assigned.
- ATP [cytosol] + H2O [cytosol] + L-Isoleucine [extracellular space] -> ADP [cytosol] + H+ [cytosol] + L-Isoleucine [cytosol] + Phosphate [cytosol]. L-isoleucine transport via ABC system, encoded by WP_086890403.
- H+ [extracellular space] + L-Isoleucine [extracellular space] <-> H+ [cytosol] + L-Isoleucine [cytosol]. L isoleucine reversible transport via proton symport, encoded by WP_086892366.
- H+ [periplasm] + L-Isoleucine [periplasm] <-> H+ [cytosol] + L-Isoleucine [cytosol]. L-isoleucine reversible transport via proton symport (periplasm), no gene assigned.
- ATP [cytosol] + H2O [cytosol] + L-Isoleucine [periplasm] -> ADP [cytosol] + H+ [cytosol] + L-Isoleucine [cytosol] + Phosphate [cytosol]. L-isoleucine transport via ABC system (periplasm), encoded by WP_049145056 or WP_086890403 or WP_086891257.
- H+ [extracellular space] + Inosine [extracellular space] -> H+ [cytosol] + Inosine [cytosol]. Inosine transport in via proton symport, no gene assigned.
- ATP [cytosol] + H2O [cytosol] + Myo-Inositol [extracellular space] -> ADP [cytosol] + H+ [cytosol] + Myo-Inositol [cytosol] + Phosphate [cytosol]. Inositol transport in via ABC transport, encoded by WP_086891433.
- H+ [extracellular space] + Myo-Inositol [extracellular space] <-> H+ [cytosol] + Myo-Inositol [cytosol]. Inositol transport in via proton symport, encoded by WP_086892349.
- Myo-Inositol [extracellular space] <-> Myo-Inositol [periplasm]. Inositol transport via diffusion (extracellular to periplasm), no gene assigned.
- Myo-Inositol [periplasm] + Sodium [periplasm] -> Myo-Inositol [cytosol] + Sodium [cytosol]. Na+/myo-inositol symporter (periplasm), encoded by WP_086891926.
- (S)-2-Aceto-2-hydroxybutanoate + H+ + NADPH <-> (R)-2,3-Dihydroxy-3-methylpentanoate + NADP+ in the cytosol. Ketol-acid reductoisomerase (2-Acetolactate) (EC 1.1.1.86), encoded by WP_086891506.
- H+ [extracellular space] + Lactose [extracellular space] <-> H+ [cytosol] + Lactose [cytosol]. Lactose transport via proton symport, no gene assigned.
- Lactose [cytosol] + H+ [periplasm] -> H+ [cytosol] + Lactose [periplasm]. Lactose transport via proton aniport (periplasm), encoded by WP_086890432 or WP_086892481.
- H2O + Lactose -> D-Galactose + D-Glucose in the periplasm. B-galactosidase (EC 3.2.1.23), no gene assigned.
- ATP [cytosol] + H2O [cytosol] + L-Leucine [extracellular space] -> ADP [cytosol] + H+ [cytosol] + L-Leucine [cytosol] + Phosphate [cytosol]. L-leucine transport via ABC system, encoded by WP_086890403.
- H+ [extracellular space] + L-Leucine [extracellular space] <-> H+ [cytosol] + L-Leucine [cytosol]. L leucine reversible transport via proton symport, encoded by WP_086892366.
- L-Leucine [periplasm] + Sodium [periplasm] <-> L-Leucine [cytosol] + Sodium [cytosol]. L-leucine transport in via sodium symport, no gene assigned.
- ATP [cytosol] + H2O [cytosol] + L-Leucine [periplasm] -> ADP [cytosol] + H+ [cytosol] + L-Leucine [cytosol] + Phosphate [cytosol]. L-leucine transport via ABC system (periplasm), encoded by WP_049145056 or WP_086890403 or WP_086891257.
- H+ [extracellular space] + L-Lactate [extracellular space] <-> H+ [cytosol] + L-Lactate [cytosol]. L lactate reversible transport via proton symport, encoded by WP_086891586.
- L-Lactate + Ubiquinone-8 -> Pyruvate + Ubiquinol-8 in the cytosol. L-Lactate dehydrogenase (ubiquinone) (EC 1.1.2.3), encoded by WP_086891587 and WP_086891588 and WP_086891589.
- H+ [periplasm] + L-Lactate [periplasm] <-> H+ [cytosol] + L-Lactate [cytosol]. L-lactate reversible transport via proton symport (periplasm), encoded by WP_086891586.
- L-Lactate [extracellular space] <-> L-Lactate [periplasm]. L-lactate transport via diffusion (extracellular to periplasm), no gene assigned.
- ATP [cytosol] + H2O [cytosol] + L-Lysine [extracellular space] -> ADP [cytosol] + H+ [cytosol] + L-Lysine [cytosol] + Phosphate [cytosol]. L-lysine transport via ABC system (EC 3.6.3.21), encoded by WP_086891316.
- L-Lysine [cytosol] + H+ [periplasm] -> H+ [cytosol] + L-Lysine [periplasm]. L-lysine transport out via proton antiport (cytoplasm to periplasm), encoded by WP_086892426.
- ATP [cytosol] + H2O [cytosol] + L-Lysine [periplasm] -> ADP [cytosol] + H+ [cytosol] + L-Lysine [cytosol] + Phosphate [cytosol]. L-lysine transport via ABC system (periplasm) (EC 3.6.3.21), encoded by WP_049145056 or WP_086890722 or WP_086891316 or WP_086892037 or (WP_086891316 and WP_086891317).
- L-Lysine [extracellular space] <-> L-Lysine [cytosol]. LYStiDF, encoded by WP_086892470.
- 2 H+ [extracellular space] + L-Malate [extracellular space] -> 2 H+ [cytosol] + L-Malate [cytosol]. Malate transport via proton symport (2 H), encoded by WP_086890488.
- H+ [extracellular space] + L-Malate [extracellular space] <-> H+ [cytosol] + L-Malate [cytosol]. L malate reversible transport via proton symport, encoded by WP_086890488 or WP_086891550.
- L-Malate + Ubiquinone-8 -> Oxaloacetate + Ubiquinol-8 in the cytosol. Malate dehydrogenase (ubiquinone 8 as acceptor), encoded by WP_086891168.
- 3 H+ [extracellular space] + L-Malate [extracellular space] -> 3 H+ [cytosol] + L-Malate [cytosol]. Malate transport via proton symport (3 H), encoded by WP_086891357.
- L-Malate [extracellular space] + Sodium [extracellular space] -> L-Malate [periplasm] + Sodium [periplasm]. Na+/malate symporter, no gene assigned.
- 2 H+ [periplasm] + L-Malate [periplasm] -> 2 H+ [cytosol] + L-Malate [cytosol]. Malate transport via proton symport (2 H) (periplasm), encoded by WP_086890488.
- 3 H+ [periplasm] + L-Malate [periplasm] -> 3 H+ [cytosol] + L-Malate [cytosol]. Malate transport via proton symport (3 H) (periplasm), encoded by WP_086891357 or WP_086891400.
- ATP [cytosol] + H2O [cytosol] + Maltose [extracellular space] -> ADP [cytosol] + H+ [cytosol] + Maltose [cytosol] + Phosphate [cytosol]. Maltose transport via ABC system (EC 3.6.3.19), encoded by WP_086891935 or (WP_086891935 and WP_086891937 and WP_086891938).
- Maltose + Maltotriose -> D-Glucose + Maltotetraose in the cytosol. Amylomaltase (maltotriose) (EC 2.4.1.25), encoded by WP_086890926.
- Maltose + Maltotetraose -> D-Glucose + Maltopentaose in the cytosol. Amylomaltase (maltotetraose) (EC 2.4.1.25), encoded by WP_086890926.
- Maltose + Maltopentaose -> D-Glucose + Maltohexaose in the cytosol. Amylomaltase (maltopentaose) (EC 2.4.1.25), encoded by WP_086890926.
- Maltose + Maltohexaose -> D-Glucose + Maltoheptaose in the cytosol. Amylomaltase (maltohexaose) (EC 2.4.1.25), encoded by WP_086890926.
- H2O + Maltoheptaose -> D-Glucose + Maltohexaose in the cytosol. Maltodextrin glucosidase (maltoheptaose) (EC 3.2.1.20), encoded by WP_086891814.
- H2O + Maltohexaose -> D-Glucose + Maltopentaose in the cytosol. Maltodextrin glucosidase (maltohexaose) (EC 3.2.1.20), encoded by WP_086891814.
- H2O + Maltopentaose -> D-Glucose + Maltotetraose in the cytosol. Maltodextrin glucosidase (maltopentaose) (EC 3.2.1.74), encoded by WP_086891814.
- H2O + Maltotetraose -> D-Glucose + Maltotriose in the cytosol. Maltodextrin glucosidase (maltotetraose), encoded by WP_086891814.
- H2O + Maltotriose -> D-Glucose + Maltose in the cytosol. Maltodextrin glucosidase (maltotriose) (EC 3.2.1.20), encoded by WP_086891814.
- ATP [cytosol] + H2O [cytosol] + Maltoheptaose [extracellular space] -> ADP [cytosol] + H+ [cytosol] + Maltoheptaose [cytosol] + Phosphate [cytosol]. MALTHPabc, encoded by WP_086891935 and WP_086891937 and WP_086891938.
- Maltohexaose [extracellular space] -> Maltohexaose [periplasm]. Maltohexaose transport via diffusion (extracellular to periplasm) irreversible, no gene assigned.
- ATP [cytosol] + H2O [cytosol] + Maltohexaose [periplasm] -> ADP [cytosol] + H+ [cytosol] + Maltohexaose [cytosol] + Phosphate [cytosol]. Maltohexaose transport via ABC system (periplasm), encoded by WP_086891936.
- H+ [extracellular space] + D-Mannose 1-phosphate [extracellular space] <-> H+ [cytosol] + D-Mannose 1-phosphate [cytosol]. MAN1P transport inout via proton symport, no gene assigned.
- 2-Methylcitrate <-> Methylisocitrate in the cytosol. Methyl cis aconitase, no gene assigned.
- 2-C-methyl-D-erythritol 2,4-cyclodiphosphate + NADH + H+ -> 1-hydroxy-2-methyl-2-(E)-butenyl 4-diphosphate + H2O + NAD+ in the cytosol. 2C-methyl-D-erythritol 2,4 cyclodiphosphate dehydratase, encoded by WP_046645290.
- ATP [cytosol] + H2O [cytosol] + L-Methionine [extracellular space] -> ADP [cytosol] + H+ [cytosol] + L-Methionine [cytosol] + Phosphate [cytosol]. L-methionine transport via ABC system, encoded by WP_049147213 or (WP_005527918 and WP_086892013) or (WP_086892012 and WP_086892013).
- Magnesium [cytosol] <-> Magnesium [extracellular space]. Magnesium transport in/out via permease (no H+), encoded by WP_086891374.
- S-Methyl-L-methionine [extracellular space] <-> S-Methyl-L-methionine [periplasm]. S-methyl-L-methionine transport via diffusion (extracellular to periplasm), no gene assigned.
- H+ [periplasm] + S-Methyl-L-methionine [periplasm] -> H+ [cytosol] + S-Methyl-L-methionine [cytosol]. S-methylmethionine permease (periplasm), encoded by WP_086890506.
- ATP [cytosol] + H2O [cytosol] + Mn2+ [extracellular space] -> ADP [cytosol] + H+ [cytosol] + Mn2+ [cytosol] + Phosphate [cytosol]. Manganese transport via ABC system (EC 3.6.3.35), encoded by WP_086892112 or (WP_061922147 and WP_086891328) or (WP_061922147 and WP_086891546) or (WP_061922149 and WP_086892111).
- Mn2+ [cytosol] + H+ [periplasm] -> H+ [cytosol] + Mn2+ [periplasm]. Manganese (Mn+2) transport out via proton antiport (periplasm), encoded by WP_005328806 or WP_086891669.
- Mn2+ [periplasm] -> Mn2+ [cytosol]. Manganese transport in via permease (no H+), encoded by WP_086891648.
- ATP [cytosol] + H2O [cytosol] + Mn2+ [periplasm] -> ADP [cytosol] + H+ [cytosol] + Mn2+ [cytosol] + Phosphate [cytosol]. Manganese Mn2 transport via ABC system periplasm (EC 3.6.3.35), encoded by WP_086891494 or WP_086892112 or (WP_086890403 and WP_086892494) or (WP_086891494 and WP_086892112).
- H+ [periplasm] + Mn2+ [periplasm] -> H+ [cytosol] + Mn2+ [cytosol]. Manganese (Mn+2) transport in via proton symport (periplasm), encoded by WP_061922147 and WP_061922149.
- H+ [extracellular space] + Mn2+ [extracellular space] -> H+ [cytosol] + Mn2+ [cytosol]. Manganese transport in via proton symport, encoded by WP_086891516.
- ATP [cytosol] + H2O [cytosol] + Molybdate [extracellular space] -> ADP [cytosol] + H+ [cytosol] + Molybdate [cytosol] + Phosphate [cytosol]. Molybdate transport via ABC system (EC 3.6.3.29), encoded by WP_086890403 or WP_086890541 or WP_086891579 or (WP_005527601 and WP_086891579).
- 2 Undecaprenyl-diphospho-N-acetylmuramoyl-(N-acetylglucosamine)-L-ala-D-glu-meso-2,6-diaminopimeloyl-D-ala-D-ala [cytosol] + 4 H+ [cytosol] -> 2 Undecaprenyl diphosphate [cytosol] + Two linked disacharide pentapeptide murein units (uncrosslinked, middle of chain) [periplasm]. Murein polymerizing transglycosylase, encoded by WP_086890477 or WP_086890552 or WP_086892236 or (WP_086890477 and WP_086892236).
- Two linked disacharide pentapeptide murein units (uncrosslinked, middle of chain) -> D-Alanine + Two disacharide linked murein units, pentapeptide crosslinked tetrapeptide (A2pm->D-ala) (middle of chain) in the periplasm. Murein crosslinking transpeptidase 1A:(A2pm->D-ala) (periplasm), encoded by WP_086890438 or WP_086891162 or WP_086892236.
- D-Alanine [periplasm] + H+ [periplasm] -> D-Alanine [cytosol] + H+ [cytosol]. D-alanine transport in via proton symport (periplasm), no gene assigned.
- H2O + Two disacharide linked murein units, pentapeptide crosslinked tetrapeptide (A2pm->D-ala) (middle of chain) -> D-Alanine + Two disacharide linked murein units, tetrapeptide corsslinked tetrapeptide (A2pm->D-ala) (middle of chain) in the periplasm. Murein D,D-carboxypeptidase (murein5px4p) (periplasm) (EC 3.4.16.4), encoded by WP_086890695.
- H2O + Two disacharide linked murein units, tetrapeptide corsslinked tetrapeptide (A2pm->D-ala) (middle of chain) -> Two linked disacharide tetrapeptide murein units (uncrosslinked, middle of chain) in the periplasm. Murein D,D-endopeptidase (murein4px4p) (periplasm), encoded by WP_086890695.
- H2O + Two linked disacharide tetrapeptide murein units (uncrosslinked, middle of chain) -> D-Alanine + Two linked disacharide tetrapeptide and tripeptide murein units (uncrosslinked, middle of chain) in the periplasm. Murein L,D-carboxypeptidase (murein4p4p) (periplasm) (EC 3.4.17.13), no gene assigned.
- Two linked disacharide tetrapeptide and tripeptide murein units (uncrosslinked, middle of chain) -> N-Acetyl-D-glucosamine(anhydrous)N-Acetylmuramyl-tripeptide + N-Acetyl-D-glucosamine(anhydrous)N-Acetylmuramyl-tetrapeptide in the periplasm. Murein lytic transglycosylase (murein4p3p) (periplasm), no gene assigned.
- N-Acetyl-D-glucosamine(anhydrous)N-Acetylmuramyl-tripeptide + H2O -> L-alanine-D-glutamate-meso-2,6-diaminoheptanedioate + N-Acetyl-D-glucosamine(anhydrous)N-Acetylmuramic acid in the periplasm. N-Acetyl-D-glucosamine(anhydrous)N-Acetylmuramyl-tripeptide amidase (periplasm), no gene assigned.
- N-Acetyl-D-glucosamine(anhydrous)N-Acetylmuramyl-tetrapeptide + H2O -> L-alanine-D-glutamate-meso-2,6-diaminoheptanedioate-D-alanine + N-Acetyl-D-glucosamine(anhydrous)N-Acetylmuramic acid in the periplasm. N-Acetyl-D-glucosamine(anhydrous)N-Acetylmuramyl-tetrapeptide amidase (periplasm), no gene assigned.
- Two linked disacharide tetrapeptide murein units (uncrosslinked, middle of chain) -> 2 N-Acetyl-D-glucosamine(anhydrous)N-Acetylmuramyl-tetrapeptide in the periplasm. Murein lytic transglycosylase (murein4p4p) (periplasm), no gene assigned.
- H2O + Two disacharide linked murein units, pentapeptide crosslinked tetrapeptide (A2pm->D-ala) (middle of chain) -> Two linked disacharide pentapeptide and tetrapeptide murein units (uncrosslinked, middle of chain) in the periplasm. Murein D,D-endopeptidase (murein5px4p) (periplasm), encoded by WP_086890695.
- H2O + Two linked disacharide pentapeptide and tetrapeptide murein units (uncrosslinked, middle of chain) -> D-Alanine + Two linked disacharide tetrapeptide murein units (uncrosslinked, middle of chain) in the periplasm. Murein D,D-carboxypeptidase (murein5p4p) (periplasm) (EC 3.4.16.4), encoded by WP_086890695.
- Two linked disacharide pentapeptide murein units (uncrosslinked, middle of chain) -> D-Alanyl-D-alanine + Two disacharide linked murein units, pentapeptide corsslinked tripeptide (A2pm->A2pm) (middle of chain) in the periplasm. Murein crosslinking transpeptidase 1B:(A2pm->A2pm) (periplasm), encoded by WP_086890438 or WP_086891162 or WP_086892236.
- ATP [cytosol] + H2O [cytosol] + D-Alanyl-D-alanine [periplasm] -> ADP [cytosol] + D-Alanyl-D-alanine [cytosol] + H+ [cytosol] + Phosphate [cytosol]. D-alanyl-D-alanine (DalaDala) transport via ABC system (periplasm), encoded by WP_086890916 or WP_086892357.
- D-Alanyl-D-alanine + H2O -> 2 D-Alanine in the cytosol. D-alanine-D-alanine dipeptidase (EC 3.4.13.22), encoded by WP_086891973.
- H2O + Two disacharide linked murein units, pentapeptide corsslinked tripeptide (A2pm->A2pm) (middle of chain) -> Two linked disacharide pentapeptide and tripeptide murein units (uncrosslinked, middle of chain) in the periplasm. Murein L,D-endopeptidase (murein5px3p) (periplasm), encoded by WP_086891766.
- H2O + Two linked disacharide pentapeptide and tripeptide murein units (uncrosslinked, middle of chain) -> D-Alanine + Two linked disacharide tetrapeptide and tripeptide murein units (uncrosslinked, middle of chain) in the periplasm. Murein D,D-carboxypeptidase (murein5p3p) (periplasm) (EC 3.4.16.4), encoded by WP_086890695.
- H2O + Two linked disacharide pentapeptide murein units (uncrosslinked, middle of chain) -> D-Alanine + Two linked disacharide pentapeptide and tetrapeptide murein units (uncrosslinked, middle of chain) in the periplasm. Murein D,D-carboxypeptidase (murein5p5p) (periplasm) (EC 3.4.16.4), encoded by WP_086890695.
- Undecaprenyl-diphospho-N-acetylmuramoyl-(N-acetylglucosamine)-L-ala-D-glu-meso-2,6-diaminopimeloyl-D-ala-D-ala [cytosol] + Two linked disacharide pentapeptide murein units (uncrosslinked, middle of chain) [periplasm] + 2 H+ [cytosol] -> Undecaprenyl diphosphate [cytosol] + Three linked disacharide pentapeptide murein units (uncrosslinked, middle of chain) [periplasm]. Murein polymerizing transglycosylase 2 (three linked units), encoded by WP_086890477 or WP_086892236 or (WP_086890477 and WP_086892236).
- Three linked disacharide pentapeptide murein units (uncrosslinked, middle of chain) -> 2 D-Alanine + Three disacharide linked murein units (pentapeptide crosslinked tetrapeptide (A2pm->D-ala) tetrapeptide corsslinked tetrapeptide (A2pm->D-ala)) (middle of chain) in the periplasm. Murein crosslinking transpeptidase 1A:(A2pm->D-ala) (periplasm), encoded by WP_086890438 or WP_086891162 or WP_086892236.
- H2O + Three disacharide linked murein units (pentapeptide crosslinked tetrapeptide (A2pm->D-ala) tetrapeptide corsslinked tetrapeptide (A2pm->D-ala)) (middle of chain) -> D-Alanine + Three disacharide linked murein units (tetrapeptide crosslinked tetrapeptide (A2pm->D-ala) & tetrapeptide corsslinked tetrapeptide (A2pm->D-ala)) (middle of chain) in the periplasm. Murein D,D-carboxypeptidase (murein5px4px4p) (periplasm) (EC 3.4.16.4), encoded by WP_086890695.
- H2O + Three disacharide linked murein units (tetrapeptide crosslinked tetrapeptide (A2pm->D-ala) & tetrapeptide corsslinked tetrapeptide (A2pm->D-ala)) (middle of chain) -> Three disacharide linked murein units (tetrapeptide crosslinked tetrapeptide (A2pm->D-ala), one uncrosslinked tetrapaptide) (middle of chain) in the periplasm. Murein D,D-endopeptidase (murein4px4px4p) (periplasm), encoded by WP_086890695.
- Three disacharide linked murein units (tetrapeptide crosslinked tetrapeptide (A2pm->D-ala), one uncrosslinked tetrapaptide) (middle of chain) -> N-Acetyl-D-glucosamine(anhydrous)N-Acetylmuramyl-tetrapeptide + Two disacharide linked murein units, tetrapeptide corsslinked tetrapeptide (A2pm->D-ala) (middle of chain) in the periplasm. Murein lytic transglycosylase (murein4px4p4p) (periplasm), no gene assigned.
- Nitrogen [extracellular space] <-> Nitrogen [periplasm]. Nitrogen exchange, diffusion (extra-organism to periplasm), no gene assigned.
- ATP [cytosol] + H2O [cytosol] + Sodium [cytosol] -> ADP [cytosol] + H+ [cytosol] + Phosphate [cytosol] + Sodium [extracellular space]. Sodium transport out via ABC system (EC 3.6.3.15, 3.6.3.7), encoded by WP_086891912.
- N-Acetyl-L-glutamate 5-semialdehyde + H2O -> Acetate + L-Glutamate 5-semialdehyde in the cytosol. N-acetylornithine deacetylase, encoded by WP_086890682.
- H+ + NADH + Ubiquinone-8 -> NAD+ + Ubiquinol-8 in the cytosol. NADH dehydrogenase (ubiquinone-8 ), encoded by WP_086891377 or (WP_086890681 and WP_086891123).
- 4.5 H+ [cytosol] + NADH [cytosol] + Ubiquinone-8 [cytosol] -> NAD+ [cytosol] + Ubiquinol-8 [cytosol] + 3.5 H+ [extracellular space]. NADH dehydrogenase (ubiquinone-8 & 3.5 protons) (EC 1.6.5.3), encoded by WP_086890681 and WP_086891123.
- H+ + NADPH + Ubiquinone-8 -> NADP+ + Ubiquinol-8 in the cytosol. NADPH Quinone Reductase (Ubiquinone-8), encoded by WP_086891436.
- ATP + Deamino-NAD+ + Ammonium -> AMP + H+ + NAD+ + Diphosphate in the cytosol. NAD synthase (nh3) (EC 6.3.1.5), encoded by WP_086890790.
- Sodium [cytosol] + H+ [extracellular space] -> H+ [cytosol] + Sodium [extracellular space]. Sodium proton antiporter  HNA is 11, encoded by WP_086890623 or WP_086890677 or WP_086890679 or WP_086890680 or WP_086890681 or WP_086892267 or (WP_086890680 and WP_086890681) or (WP_086890681 and WP_086891124) or (WP_086890677 and WP_086890680 and WP_086890681) or (WP_086890677 and WP_086890681 and WP_086891124) or (WP_086890679 and WP_086890680 and WP_086890681) or (WP_086890679 and WP_086890681 and WP_086891124) or (WP_086890677 and WP_086890679 and WP_086890680 and WP_086890681) or (WP_086890677 and WP_086890679 and WP_086890681 and WP_086891124).
- 2 Sodium [cytosol] + 3 H+ [extracellular space] -> 3 H+ [cytosol] + 2 Sodium [extracellular space]. Sodium proton antiporter (H:NA is 1.5), encoded by WP_086891769.
- Sodium [cytosol] + 2 H+ [extracellular space] -> 2 H+ [cytosol] + Sodium [extracellular space]. Sodium proton antiporter (H:NA is 2), encoded by WP_086891769.
- Sodium [cytosol] + H+ [periplasm] -> H+ [cytosol] + Sodium [periplasm]. Sodium transport out via proton antiport (cytoplasm to periplasm), encoded by WP_086890669.
- Nicotinamide [extracellular space] -> Nicotinamide [cytosol]. Nicotinamide acid uptake, no gene assigned.